Organism: Mus musculus
Source: PhosphoSitePlus regulatory sites

Modified sites with a known effect (6):
- S457 phosphorylation: MKDAFARsIEMMDIV | function: activity, induced | PMID 24962901
- S567 phosphorylation: LEMGSMPsPVAPLPT | domain Kv2channel | function: activity, induced | PMID 24962901
- S607 phosphorylation: EATRFSHsPLASLSG | domain Kv2channel | function: activity, induced | PMID 24962901
- Y690 phosphorylation: LLPALGLyHDPLRNR | process: apoptosis, induced | PMID 33333928
- S804 phosphorylation: ESSPLPTsPKFLRPN | process: apoptosis, induced | PMID 33333928
- Y814 phosphorylation: FLRPNCVyASEGLPG | function: phosphorylation | note: affects the phosphorylation of the site S804 | PMID 33333928

Protein: Kcnb1 (potassium voltage gated channel, Shab-related subfamily, member 1)
Protein type: Channel, cation; Channel, ligand-gated; Channel, potassium; Membrane protein, integral; Membrane protein, multi-pass
UniProt: Q03717
